MNXR168291: tRNA:m(4)X modification enzyme

Reaction: adenosine(4) in tRNA(His) + S-adenosyl-L-methionine = 2'-O-methyladenosine(4) in tRNA(His) + S-adenosyl-L-homocysteine
Not balanced or not checked.
Compounds:
- adenosine(4) in tRNA(His) (MNXM1090101; rheaG:10401)
- S-adenosyl-L-methionine (MNXM1363767; chebi:59789), C15H23N6O5S, charge 1, SMILES C[S+](CC[C@H]([NH3+])C(=O)[O-])C[C@H]1O[C@@H](N2C=NC3=C2N=CN=C3N)[C@H](O)[C@@H]1O
- 2'-O-methyladenosine(4) in tRNA(His) (MNXM1090102; rheaG:10402)
- S-adenosyl-L-homocysteine (MNXM1102167; chebi:57856), C14H20N6O5S, charge 0, SMILES NC1=NC=NC2=C1N=CN2[C@@H]1O[C@H](CSCC[C@H]([NH3+])C(=O)[O-])[C@@H](O)[C@H]1O
EC numbers: 2.1.1.225 (tRNA:m(4)X modification enzyme)

The same reaction in each source database:
- Rhea 43196: adenosine(4) in tRNA(His) + S-adenosyl-L-methionine = 2'-O-methyladenosine(4) in tRNA(His) + S-adenosyl-L-homocysteine + H(+)
